Pa2g4 (MGI:MGI:894684)
Organism: Mus musculus
Type: Gene Ontology causal activity model

Annotated activities:
- Pa2g4 acts causally upstream of or within negative regulation of DNA-templated transcription [sequence orthology: PMID 15073182]
- Pa2g4 has nucleic acid binding [sequence orthology: PMID 15073182]
- Pa2g4 has transcription corepressor activity [sequence orthology: PMID 15073182]
Other statements:
- Pa2g4 (located in nucleus) [sequence orthology: PMID 15073182]
- Pa2g4 (part of ribonucleoprotein complex) [sequence orthology: PMID 18809582]